A KEGG ortholog group

Pathways
* Cytokine-cytokine receptor interaction (map04060)
* Viral protein interaction with cytokine and cytokine receptor (map04061)
* Chemokine signaling pathway (map04062)
* NF-kappa B signaling pathway (map04064)
* NOD-like receptor signaling pathway (map04621)
* IL-17 signaling pathway (map04657)
* TNF signaling pathway (map04668)
* Alcoholic liver disease (map04936)
* Epithelial cell signaling in Helicobacter pylori infection (map05120)
* Legionellosis (map05134)
* Amoebiasis (map05146)
* Kaposi sarcoma-associated herpesvirus infection (map05167)
* Rheumatoid arthritis (map05323)
* Lipid and atherosclerosis (map05417)

Functional classification
* KEGG Orthology (KO) > Brite Hierarchies > Protein families: signaling and cellular processes > Cytokines and neuropeptides
* Cytokines and neuropeptides > Cytokines > Chemokines

Name of this ortholog: C-X-C motif chemokine 1/2/3
KEGG ortholog K05505
Symbol: CXCL1_2_3, GRO

Genes in model organisms
* Homo sapiens (human): CXCL1, CXCL2, CXCL3
* Mus musculus (house mouse): Cxcl1, Cxcl2, Cxcl3
* Rattus norvegicus (rat): Cxcl2, Cxcl3, Cxcl1

References
* Modi WS and Yoshimura T. Isolation of novel GRO genes and a phylogenetic analysis of the CXC chemokine subfamily in mammals. Mol Biol Evol 16:180-93 (1999) doi:10.1093/oxfordjournals.molbev.a026101
* Richmond A et al. Molecular characterization and chromosomal mapping of melanoma growth stimulatory activity, a growth factor structurally related to beta-thromboglobulin. EMBO J 7:2025-33 (1988) PMID:2970963
* Iida N and Grotendorst GR. Cloning and sequencing of a new gro transcript from activated human monocytes: expression in leukocytes and wound tissue. Mol Cell Biol 10:5596-9 (1990) PMID:2078213
* Haskill S et al. Identification of three related human GRO genes encoding cytokine functions. Proc Natl Acad Sci U S A 87:7732-6 (1990) PMID:2217207
